Arabidopsis thaliana: enzymatic reactions outside pathways, EC 1.19

Source: AraCyc

Reactions:
- a reduced flavodoxin + NADP+ <=> an oxidized flavodoxin + NADPH + H+ (EC 1.19.1.1; FLAVONADPREDUCT-RXN)
   enzyme: ferredoxin-NADP+-oxidoreductase, encoded by AT1G20020; evidence: PMID 17335513. Note: The leaf ferredoxin-NADP+-oxidoreductase (AtLFNR2) catalyzing the formation of NADPH from reduced ferredoxin and NADP has been characterized in Arabidopsis thaliana. AtLFNR2 functions in close relationship with another ferredoxin-NADP+-oxidoreductase (AtLFNR1) which is necessary to attach it to the thylakoid membrane and with which it forms a functional heterodimer to regulate the distribution of electrons between the cyclic and linear electron transfer pathways [PMID 17335513].
   enzyme: ferredoxin-NADP+-oxidoreductase, encoded by AT5G66190; evidence: PMID 17335513. Note: The gene encoding the leaf ferredoxin-NADP+-oxidoreductase (AtLFNR1) catalyzing the formation of NADPH from reduced ferredoxin and NADP has been characterized in Arabidopsis thaliana. AtLFNR1 is involved in both the linear and non-linear electron transport chain as demonstrated in an AtLFNR1-deficient T-DNA mutant. AtLFNR1 is also a prerequisite for the attachment of another ferredoxin-NADP+-oxidoreductase (AtLFNR2) to the thylakoid membrane and forms a functional heterodimer with the former enzyme which has been discussed as a way to regulate the distribution of electrons between the cyclic and linear electron transfer pathways according to environmental cues [PMID 17335513].
